# Bleomycin Drug Metabolism Action Pathway (PW144418)

Organism: Homo sapiens
Category: Drug Action

## Compounds and other labels in the diagram
Bleomycin